Relations between molecules in a Homo sapiens pathway from PathBank.
The pairs below are inferred automatically from reactions and complexes. Any citations are for those, not for the pair itself.

REN catalyses a step that precedes the step catalysed by ACE.
Angiotensin I is consumed under control of ACE.
Angiotensin I is used to produce Ile(5)-angiotensin II.
temocapril is used to produce Temocaprilat.
ACE controls production of Ile(5)-angiotensin II.
REN controls production of Angiotensin I.

Genes (2): ACE, REN
Small molecules (4): Angiotensin I; Ile(5)-angiotensin II; Temocaprilat; temocapril

Pathway: Temocapril Action Pathway